MNXR200952: reaction in the MetaNetX namespace

Reaction: O(6)-methyl-dGTP + H2O = O(6)-methyl-dGMP + diphosphate + H(+)
Mass and charge balanced.
Compounds:
- O(6)-methyl-dGTP (MNXM1129111; chebi:169974), C11H14N5O13P3, charge -4, SMILES COC1=C2N=CN([C@H]3C[C@H](O)[C@@H](COP(=O)([O-])OP(=O)([O-])OP(=O)([O-])[O-])O3)C2=NC(N)=N1
- H2O (WATER; mnx:WATER), H2O, charge 0, SMILES [H]O[H]
- O(6)-methyl-dGMP (MNXM1129112; chebi:169975), C11H14N5O7P, charge -2, SMILES COC1=C2N=CN([C@H]3C[C@H](O)[C@@H](COP(=O)([O-])[O-])O3)C2=NC(N)=N1
- diphosphate (MNXM11; chebi:33019), HO7P2, charge -3, SMILES [H]OP(=O)([O-])OP(=O)([O-])[O-]
- H(+) (MNXM1; mnx:PROTON), H, charge 1, SMILES [H+]

The same reaction in each source database:
- Rhea 67600: O(6)-methyl-dGTP + H2O = O(6)-methyl-dGMP + diphosphate + H(+)
